Candidate key active ingredients–key targets–pathway regulation network
Identification of Key Bioactive Compounds of Medicine–Food Homologous Substances and Their Multi-Target Intervention Effects in Osteosarcoma Treatment. Jie Ren, et al. Int J Mol Sci. 2026 Feb;27(3). PMC12898791, F3

Candidate key active ingredients–key targets–pathway regulation network. (A) All compounds–targets–GO terms. (B) Highest connectivity of herbs–compounds–targets

Possible Homo sapiens genes, matched automatically to the figure's text: CCL14, PMP2, AHSP, MELK, GJB2, GAPDH, FIBIN, MPO, SOST, SNAP25, ACACB
